# microRNA 557
KEGG ortholog K17156
Symbol: MIR557

[Functional classification]
* KEGG Orthology (KO) > Brite Hierarchies > Protein families: signaling and cellular processes > Exosome
* KEGG Orthology (KO) > Brite Hierarchies > RNA family > Non-coding RNAs
* Exosome > Exosomal RNA > Exosomal RNA of ovarian cancer cells
* Non-coding RNAs > Other eukaryotic RNA > Micro RNA

[Genes in model organisms]
* Homo sapiens (human): MIR557

[References]
* Mosakhani N et al. An integrated analysis of miRNA and gene copy numbers in xenografts of Ewing's sarcoma. J Exp Clin Cancer Res 31:24 (2012) PMID:22429812
* Qiu J et al. MiR-557 works as a tumor suppressor in human lung cancers by negatively regulating LEF1 expression. Tumour Biol 39:1010428317709467 (2017) PMID:28639890
